Organism: Escherichia coli K-12 MG1655
Source: RegulonDB 14.5
Location: 2477847-2480530, forward strand
Promoter sequences: the transcription start is the capital letter

Genes in order:
1. dsdX (b2365): D-serine transporter
2. dsdA (b2366): D-serine ammonia-lyase

Transcription units:
- dsdX, dsdA, from promoter dsdXp (sigma70), start -26 from dsdX, sequence catgtgaaaggcaaattttatcgtttgtcagcctgcgttgtttttttgtccaatatcatcAggttaatcacaggggaaggt; activated by CRP-cyclic-AMP, DsdC-D-serine. Unrated evidence, PMID 7592420.
- dsdA, from promoter dsdAp (sigma70), start -81 from dsdA, sequence ctggctagtgaagcaatattgcggcgctacgctcaatgaaacatttaaatactatacgacAgcgacatttatcgcttcagt; activated by CRP-cyclic-AMP, DsdC-D-serine. Weak evidence, PMID 3029015, 31964733.

Operon: dsdXA
